Text mining of the figure suggests these Homo sapiens genes: PPP1R14B, ACTA2, ARMC9, ACTG1, ACTG2, ACTB, ACTA1, ACTC1

Caption: Cell wall biosynthetic modules occur multiple times in plants. A, Contents of new gene pages in PlaNet. B, Arabidopsis gene modules similar to the primary cell wall module centered around At1g41830 (large node). Green edges indicate similarity strength between modules as the number of shared label co-occurrences. The figure was generated by right clicking on the network and selecting Toggle similarity within one species and setting the label co-occurrence cutoff to 10. Boxes indicate modules that are displayed in detail below. C, Contents of the analysis of modules page. D, Coexpression networks of selected cell wall-related modules. Nodes and edges represent genes and coexpression relationships between genes, respectively. Colored shapes of the nodes depict label co-occurrences found in the four networks, as seen in the legend at right. Large nodes represent genes serving as module centers. Expression profiles of module center genes were estimated from expression profiles generated by FamNet and are depicted by heat maps to the left of each module.
Paper: FamNet: A Framework to Identify Multiplied Modules Driving Pathway Expansion in Plants. Colin Ruprecht, et al. Plant Physiol. 2016 Mar;170(3):1878-1894. PMC4775111, F6
Pathway figure: Cell wall biosynthetic modules occur multiple times in plants
